Glycolysis / Gluconeogenesis in an organism that the file does not name
Subsystem of Published model iCB925, a genome-scale metabolic model of an organism that the file does not name. It holds 16 reactions and 34 genes.
The model file names no subsystems; reactions are grouped by the subsystem or pathway that their identifiers have in BiGG, VMH, KEGG or MetaCyc, so a group may be only a fragment of its pathway.

1. 6-phospho-beta-glucosidase (6PHBG), EC 3.2.1.86
   h2o + salc6p => 2hymeph + g6p  (cytoplasm)
   Genes: Cbei_4805 or Cbei_0700

2. Glucose-6-phosphate isomerase (PGI), EC 5.3.1.9
   g6p <=> f6p  (cytoplasm)
   Genes: Cbei_0341

3. Phosphofructokinase (PFK), EC 2.7.1.11
   atp + f6p => adp + fdp + h  (cytoplasm)
   Genes: Cbei_0998 or Cbei_4852

4. Fructose-bisphosphate aldolase (FBA), EC 4.1.2.13
   fdp <=> dhap + g3p  (cytoplasm)
   Genes: Cbei_3039 or Cbei_4551 or Cbei_1903

5. Triose-phosphate isomerase (TPI), EC 5.3.1.1
   g3p <=> dhap  (cytoplasm)
   Genes: Cbei_0599

6. Glyceraldehyde-3-phosphate dehydrogenase (GAPD), EC 1.2.1.12, 1.2.1.59
   g3p + nad + pi <=> 13dpg + h + nadh  (cytoplasm)
   Genes: Cbei_0597

7. Acylphosphatase (ACYP), EC 3.6.1.7
   13dpg + h2o => 3pg + h + pi  (cytoplasm)
   Genes: Cbei_4233

8. Phosphoglycerate kinase (PGK), EC 2.7.2.3
   3pg + atp <=> 13dpg + adp  (cytoplasm)
   Genes: Cbei_0598

9. Phosphoglycerate mutase (PGM), EC 5.4.2.1, 5.4.2.11, 5.4.2.12
   2pg <=> 3pg  (cytoplasm)
   Genes: Cbei_0600 or Cbei_1759 or Cbei_3424 or Cbei_3922

10. Fructose-bisphosphatase (FBP), EC 3.1.3.11
   fdp + h2o => f6p + pi  (cytoplasm)
   Genes: Cbei_2467 or Cbei_4541

11. Enolase (ENO), EC 4.2.1.11
   2pg <=> h2o + pep  (cytoplasm)
   Genes: Cbei_0602 or Cbei_3627

12. Pyruvate kinase (PYK), EC 2.7.1.40
   adp + h + pep => atp + pyr  (cytoplasm)
   Genes: Cbei_1412 or Cbei_4851 or Cbei_0485

13. L-lactate dehydrogenase (LDH_L), EC 1.1.1.27
   lac-L + nad <=> h + nadh + pyr  (cytoplasm)
   Genes: Cbei_4072 or Cbei_4903 or Cbei_2789

14. Phosphoenolpyruvate synthase (PPS), EC 2.7.9.2
   atp + h2o + pyr => amp + 2 h + pep + pi  (cytoplasm)
   Genes: Cbei_2066 or Cbei_3516 or Cbei_3859 or Cbei_3862

15. Glucose-1-phosphate adenylyltransferase (GLGC), EC 2.7.7.27
   atp + g1p + h => adpglc + ppi  (cytoplasm)
   Genes: Cbei_4904 or Cbei_4905

16. Hexokinase (D-glucose:ATP) (HEX1), EC 2.7.1.1, 2.7.1.2
   atp + glc-D => adp + g6p + h  (cytoplasm)
   Genes: Cbei_4567 or Cbei_4895

Genes: Cbei_4805, Cbei_0700, Cbei_4233, Cbei_0602, Cbei_3627, Cbei_3039, Cbei_4551, Cbei_1903, Cbei_2467, Cbei_4541, Cbei_0597, Cbei_4904, Cbei_4905, Cbei_4567, Cbei_4895, Cbei_4072, Cbei_4903, Cbei_2789, Cbei_0998, Cbei_4852, Cbei_0341, Cbei_0598, Cbei_0600, Cbei_1759, Cbei_3424, Cbei_3922, Cbei_2066, Cbei_3516, Cbei_3859, Cbei_3862, Cbei_1412, Cbei_4851, Cbei_0485, Cbei_0599